Automatic matches of the figure's words to Homo sapiens gene names (unchecked): TK1, GAPDH, BID

Caption: Metabolic reaction network analyzed from the human erythrocyte containing 29 metabolites and the related 51 fluxes (37 internal and 14 exchange fluxes). Not shown in the figure is the involvment of ATP, ADP, NAD, NADH, NADP, NADPH, CO2, H+, and Pi in associated reactions.
Paper: The underlying pathway structure of biochemical reaction networks. Christophe H. Schilling, et al. Proc Natl Acad Sci U S A. 1998 Apr 14;95(8):4193-4198. PMC22464, Figure 5
Pathway figure: Metabolic reaction network analyzed from the human erythrocyte containing 29 metabolites and the related 51 fluxes (37 internal and 14 exchange fluxes)
